Organism: Homo sapiens
Source: DisGeNet, disease

Members (6):
ABAT, CHST14, KANSL1, LETM1, MECP2, RRM2B

Category: Muscle Tone Atonic